Level of organisation: Individual
Component: process cytokine production involved in inflammatory response (GO:0002534), action decreased
Upstream events: Inhibition, Nuclear factor kappa B (NF-kB)
Downstream events: Decreased, Lymphocytes

Name: Suppression, Inflammatory cytokines
Key event 152, AOP-Wiki

Part of:
- Glucocorticoid Receptor Activation Leading to Increased Disease Susceptibility (AOP 14, as key event)